Organism: Salmonella gallinarum (strain 287/91 / NCTC 13346)

Sub-pathway: glycerone phosphate from L-rhamnose
Step 1 of 3: L-rhamnose isomerase, gene rhaA (SG3375), UniProt B5RFC5, EC 5.3.1.14
  L-rhamnopyranose = L-rhamnulose [RHEA:23160]
  Cofactors: Mn(2+)
  Location: Cytoplasm
  Evidence for the pathway: by sequence model
Step 2 of 3: Rhamnulokinase, gene rhaB (SG3374), UniProt B5RFC4, EC 2.7.1.5
  L-rhamnulose + ATP = L-rhamnulose 1-phosphate + ADP + H(+) [RHEA:20117]
  Cofactors: Mg(2+)
  Function: Involved in the catabolism of L-rhamnose (6-deoxy-L-mannose). Catalyzes the transfer of the gamma-phosphate group from ATP to the 1-hydroxyl group of L-rhamnulose to yield L-rhamnulose 1-phosphate.
  Evidence for the pathway: by sequence model
Step 3 of 3: Rhamnulose-1-phosphate aldolase, gene rhaD (SG3376), UniProt B5RFC6, EC 4.1.2.19
  L-rhamnulose 1-phosphate = (S)-lactaldehyde + dihydroxyacetone phosphate [RHEA:19689]
  Cofactors: Zn(2+)
  Location: Cytoplasm
  Evidence for the pathway: by sequence model

Pathway: L-rhamnose degradation (carbohydrate degradation) in Salmonella gallinarum (strain 287/91 / NCTC 13346).
